Text mining of the figure suggests these Homo sapiens genes: CD274, CCL28, ILDR2, ERBB2, CDC42, EP300, MGAT4A, IDH1, AR, MIR17, STAT3, MMP2, BCL2, TP53INP2, BECN1, CD28, GLI2, HIF1A, MTDH, ZEB1, CXCR4

Caption: Core signaling pathways of triple negative breast cancer (TNBC). The red line indicates the specific core signaling pathway of TNBC; the black line indicates the common core signaling pathway of TNBC and non-TNBC; the black arrow head of the solid line means activation of cellular function; the black circle head of the solid line means inhibition of cellular function; the red node indicates high expression of protein, receptor, TF, miRNA, and target gene; and the blue node indicates low expression of protein, receptor, TF, miRNA, and target gene.
Paper: Systems Medicine Design for Triple-Negative Breast Cancer and Non-Triple-Negative Breast Cancer Based on Systems Identification and Carcinogenic Mechanisms. Shan-Ju Yeh, et al. Int J Mol Sci. 2021 Mar;22(6):3083. PMC8002730, F3
Pathway figure: Core signaling pathways of triple negative breast cancer (TNBC)
